MNXR178458: RXN0-5392.c

Reaction: (2S)-2-acetolactate + PD00200 = CPLX0-7715
Not balanced or not checked.
Compounds:
- (2S)-2-acetolactate (MNXM1103847; chebi:58476), C5H7O4, charge -1, SMILES CC(=O)[C@](C)(O)C(=O)[O-]
- PD00200 (MNXM588819; seedM:cpd29447)
- CPLX0-7715 (MNXM507147; seedM:cpd29138)

The same reaction in each source database:
- ModelSEED rxn28716 (RXN0-5392.c): (S)-2-Acetolactate + PD00200 = CPLX0-7715
